Caption: The biosynthetic pathway for branched-chain amino acids is down-regulated in bacteroids. The down-regulation of the Rlv3841 putative biosynthetic ilv and leu genes is shown in green (dark green, microarray; pale green, qRT-PCR; Table S1). The reduction in detectable ketol-acid reductoisomerase activity (IlvC) is given. Abbreviations are: threonine (thr), 2-oxobutanoate (2-ob), pyruvate (pyr), isoleucine (ile), valine (val), and leucine (leu).
Paper: Legumes regulate Rhizobium bacteroid development and persistence by the supply of branched-chain amino acids. J. Prell, et al. Proc Natl Acad Sci U S A. 2009 Jul 28;106(30):12477-12482. PMC2718340, F3
Pathway figure: The biosynthetic pathway for branched-chain amino acids is down-regulated in bacteroids
